Reaction: 2 D-galactose + XXXG xyloglucan oligosaccharide = XLLG xyloglucan oligosaccharide + 2 H2O
Mass and charge balanced.
Compounds:
- D-galactose (MNXM1108176; chebi:4139), C6H12O6, charge 0, SMILES OC[C@H]1OC(O)[C@H](O)[C@@H](O)[C@H]1O
- XXXG xyloglucan oligosaccharide (MNXM5333; metacycM:CPD-13375), C39H66O33, charge 0, SMILES OC[C@H]1OC(O)[C@H](O)[C@@H](O)[C@@H]1O[C@@H]1O[C@H](CO[C@H]2OC[C@@H](O)[C@H](O)[C@H]2O)[C@@H](O[C@@H]2O[C@H](CO[C@H]3OC[C@@H](O)[C@H](O)[C@H]3O)[C@@H](O[C@@H]3O[C@H](CO[C@H]4OC[C@@H](O)[C@H](O)[C@H]4O)[C@@H](O)[C@H](O)[C@H]3O)[C@H](O)[C@H]2O)[C@H](O)[C@H]1O
- XLLG xyloglucan oligosaccharide (MNXM9238; metacycM:CPD-13378), C51H86O43, charge 0, SMILES OC[C@H]1O[C@@H](O[C@H]2[C@@H](OC[C@H]3O[C@@H](O[C@H]4[C@H](O)[C@@H](O)[C@H](O[C@H]5[C@H](O)[C@@H](O)C(O)O[C@@H]5CO)O[C@@H]4CO[C@H]4OC[C@@H](O)[C@H](O)[C@H]4O[C@@H]4O[C@H](CO)[C@H](O)[C@H](O)[C@H]4O)[C@H](O)[C@@H](O)[C@@H]3O[C@@H]3O[C@H](CO[C@H]4OC[C@@H](O)[C@H](O)[C@H]4O)[C@@H](O)[C@H](O)[C@H]3O)OC[C@@H](O)[C@@H]2O)[C@H](O)[C@@H](O)[C@H]1O
- H2O (WATER; mnx:WATER), H2O, charge 0, SMILES [H]O[H]

The same reaction in each source database:
- MetaCyc: XLLG xyloglucan oligosaccharide + 2 H2O => XXXG xyloglucan oligosaccharide + 2 D-galactopyranose
- ModelSEED: 2 H2O + XLLG xyloglucan oligosaccharide = 2 Galactose + XXXG xyloglucan oligosaccharide

Names: xyloglucan XLLG oligosaccharide beta-galactosidase; beta-galactosidase
EC numbers: 3.2.1.23 (beta-galactosidase)
Source identifiers: MetaCyc RXN-12400, ModelSEED rxn45012
MetaNetX MNXR117528
